IMP biosynthesis via de novo pathway in Bartonella quintana (strain Toulouse) (Rochalimaea quintana)

Class: Purine metabolism

Sub-pathway: 5-amino-1-(5-phospho-D-ribosyl)imidazole from N(2)-formyl-N(1)-(5-phospho-D-ribosyl)glycinamide
Step 1 of 2: Phosphoribosylformylglycinamidine synthase subunit PurL, gene purL (BQ07500), UniProt Q6FZI9, EC 6.3.5.3
  N(2)-formyl-N(1)-(5-phospho-beta-D-ribosyl)glycinamide + L-glutamine + ATP + H2O = 2-formamido-N(1)-(5-O-phospho-beta-D-ribosyl)acetamidine + L-glutamate + ADP + phosphate + H(+) [RHEA:17129]
  Location: Cytoplasm
  Evidence for the pathway: by sequence model
Step 1 of 2: Phosphoribosylformylglycinamidine synthase subunit PurQ, gene purQ (BQ07490), UniProt Q6FZJ0, EC 6.3.5.3, 3.5.1.2
  N(2)-formyl-N(1)-(5-phospho-beta-D-ribosyl)glycinamide + L-glutamine + ATP + H2O = 2-formamido-N(1)-(5-O-phospho-beta-D-ribosyl)acetamidine + L-glutamate + ADP + phosphate + H(+) [RHEA:17129]
  L-glutamine + H2O = L-glutamate + NH4(+) [RHEA:15889]
  Location: Cytoplasm
  Function: Part of the phosphoribosylformylglycinamidine synthase complex involved in the purines biosynthetic pathway. Catalyzes the ATP-dependent conversion of formylglycinamide ribonucleotide (FGAR) and glutamine to yield formylglycinamidine ribonucleotide (FGAM) and glutamate. The FGAM synthase complex is composed of three subunits. PurQ produces an ammonia molecule by converting glutamine to glutamate. PurL transfers the ammonia molecule to FGAR to form FGAM in an ATP-dependent manner. PurS interacts with PurQ and PurL and is thought to assist in the transfer of the ammonia molecule from PurQ to PurL.
  Evidence for the pathway: by sequence model
Step 2 of 2: Phosphoribosylformylglycinamidine cyclo-ligase, gene purM (BQ07380), UniProt Q6FZK1, EC 6.3.3.1
  2-formamido-N(1)-(5-O-phospho-beta-D-ribosyl)acetamidine + ATP = 5-amino-1-(5-phospho-beta-D-ribosyl)imidazole + ADP + phosphate + H(+) [RHEA:23032]
  Location: Cytoplasm
  Evidence for the pathway: by sequence model

Sub-pathway: 5-amino-1-(5-phospho-D-ribosyl)imidazole-4-carboxamide from 5-amino-1-(5-phospho-D-ribosyl)imidazole-4-carboxylate
Step 1 of 2: Phosphoribosylaminoimidazole-succinocarboxamide synthase, gene purC (BQ07470), UniProt Q6FZJ2, EC 6.3.2.6
  5-amino-1-(5-phospho-D-ribosyl)imidazole-4-carboxylate + L-aspartate + ATP = (2S)-2-[5-amino-1-(5-phospho-beta-D-ribosyl)imidazole-4-carboxamido]succinate + ADP + phosphate + 2 H(+) [RHEA:22628]
  Evidence for the pathway: by sequence model

Sub-pathway: 5-formamido-1-(5-phospho-D-ribosyl)imidazole-4-carboxamide from 5-amino-1-(5-phospho-D-ribosyl)imidazole-4-carboxamide (10-formyl THF route)
Step 1 of 1: Bifunctional purine biosynthesis protein PurH, gene purH (BQ12870), UniProt Q6FYG4, EC 2.1.2.3, 3.5.4.10
  (6R)-10-formyltetrahydrofolate + 5-amino-1-(5-phospho-beta-D-ribosyl)imidazole-4-carboxamide = 5-formamido-1-(5-phospho-D-ribosyl)imidazole-4-carboxamide + (6S)-5,6,7,8-tetrahydrofolate [RHEA:22192]
  IMP + H2O = 5-formamido-1-(5-phospho-D-ribosyl)imidazole-4-carboxamide [RHEA:18445]
  Evidence for the pathway: by sequence model

Sub-pathway: IMP from 5-formamido-1-(5-phospho-D-ribosyl)imidazole-4-carboxamide
Step 1 of 1: Bifunctional purine biosynthesis protein PurH, gene purH (BQ12870), UniProt Q6FYG4, EC 2.1.2.3, 3.5.4.10
  (6R)-10-formyltetrahydrofolate + 5-amino-1-(5-phospho-beta-D-ribosyl)imidazole-4-carboxamide = 5-formamido-1-(5-phospho-D-ribosyl)imidazole-4-carboxamide + (6S)-5,6,7,8-tetrahydrofolate [RHEA:22192]
  IMP + H2O = 5-formamido-1-(5-phospho-D-ribosyl)imidazole-4-carboxamide [RHEA:18445]
  Evidence for the pathway: by sequence model
